MNXR145309: isopentenyl diphosphate isomerase (type3)

Reaction: NADH + oxidized coenzyme F420-2 + isopentenyl diphosphate = dimethylallyl diphosphate + Coenzyme ferredoxin 420-2 (reduced) + NAD(+)
Not balanced or not checked.
Compounds:
- NADH (MNXM10; chebi:57945), C21H27N7O14P2, charge -2, SMILES NC(=O)C1=CN([C@@H]2O[C@H](COP(=O)([O-])OP(=O)([O-])OC[C@H]3O[C@@H](N4C=NC5=C4N=CN=C5N)[C@H](O)[C@@H]3O)[C@@H](O)[C@H]2O)C=CC1
- oxidized coenzyme F420-2 (MNXM1364226; chebi:57922), C29H31N5O18P, charge -5, SMILES C[C@H](OP(=O)([O-])OC[C@@H](O)[C@@H](O)[C@@H](O)CN1C2=CC(O)=CC=C2C=C2C(=O)[N-]C(=O)N=C21)C(=O)N[C@@H](CCC(=O)N[C@@H](CCC(=O)[O-])C(=O)[O-])C(=O)[O-]
- isopentenyl diphosphate (MNXM83; chebi:128769), C5H9O7P2, charge -3, SMILES C=C(C)CCOP(=O)([O-])OP(=O)([O-])[O-]
- dimethylallyl diphosphate (MNXM132; chebi:57623), C5H9O7P2, charge -3, SMILES CC(C)=CCOP(=O)([O-])OP(=O)([O-])[O-]
- Coenzyme ferredoxin 420-2 (reduced) (MNXM89983; biggM:f420_2h2)
- NAD(+) (MNXM8; chebi:57540), C21H26N7O14P2, charge -1, SMILES NC(=O)C1=CC=C[N+]([C@@H]2O[C@H](COP(=O)([O-])OP(=O)([O-])OC[C@H]3O[C@@H](N4C=NC5=C4N=CN=C5N)[C@H](O)[C@@H]3O)[C@@H](O)[C@H]2O)=C1

The same reaction in each source database:
- ModelSEED rxn10564 (isopentenyl diphosphate isomerase (type3); IPDDI3x): NADH + H+ + Isopentenyldiphosphate + coenzyme ferredoxin 420-2 (oxidized) = NAD + DMAPP + coenzyme ferredoxin 420-2 (reduced)
